Regulon: GltC regulon
Organism: Anoxybacillus flavithermus WK1
Source: RegPrecise 3
Regulator type: Transcription factor
Regulation mode: activator
Size: 3 genes in 2 operons
Method: comparative genomics reconstruction; positions are relative to the first gene's start codon
Biological process: Glutamate metabolism
Effector: Glutamate; 2-oxoglutarate; RocG, glutamate dehydrogenase
Regulator family: LysR
Regulator locus tag: Aflv_1234
Regulog: GltC - Bacillales

Regulated operons:
- gltA-gltB. Site: ATCTAAATTATATAT at -76 (score 5.3). Genes: gltA (Aflv_1235): Glutamate synthase [NADPH] large chain (EC 1.4.1.13); gltB (Aflv_1236): Glutamate synthase [NADPH] small chain (EC 1.4.1.13).
- gltC. Site: ATATATAATTTAGAT at -49 (score 5.3). Genes: gltC (Aflv_1234): Transcription activator of glutamate synthase, LysR family.
